The differential network for the pathway “InlA-mediated entry of Listeria monocytogenes into host cells” in neuroblastoma tumors between HR and non-HR patients
Integrating gene regulatory pathways into differential network analysis of gene expression data. Tyler Grimes, et al. Sci Rep. 2019;9:5479. PMC6445151, F4

The differential network for the pathway “InlA-mediated entry of Listeria monocytogenes into host cells” in neuroblastoma tumors between HR and non-HR patients. Tan edges are associations that are stronger in non-HR patients, and red edges are stronger in HR patients. The edges are scaled proportionate to the DC score, and the nodes are scaled proportionate to the fold change in expression between the two groups. If the monotonized p-values are preferred, then two edges remain significant: SRC-CTNND1 and UBB-UBC.

Candidate Homo sapiens genes, from OCR of the figure and alias matching: RPS27A, CBLL1, CTNND1, UBC, SRC, UBB, UBA52
